# D-alanyl carrier protein (gene DLTC, UniProt Q1JBD6, HMDBP13876); also called DCP, D-alanine--poly(phosphoribitol) ligase subunit 2

Organism: Streptococcus pyogenes MGAS2096
Specific function: Carrier protein involved in the D-alanylation of lipoteichoic acid (LTA). The loading of thioester-linked D-alanine onto DltC is catalyzed by D-alanine--D-alanyl carrier protein ligase DltA. The DltC-carried D-alanyl group is further transferred to cell membrane phosphatidylglycerol (PG) by forming an ester bond, probably catalyzed by DltD. D-alanylation of LTA plays an important role in modulating the properties of the cell wall in Gram-positive bacteria, influencing the net charge of the cell wall.
Domains: PP-binding (PF00550)

## Pathways
Cationic antimicrobial peptide (CAMP) resistance (map01503); D-Amino acid metabolism (map00470); lipoteichoic acid biosynthesis; Two-component system (map02020)

## Associated metabolites
Lipoteichoic acid

## Gene Ontology
Biological process: lipoteichoic acid biosynthetic process; cell wall organization
Cellular component: cytoplasm
Molecular function: D-alanyl carrier activity

## References
PMID 16636287